Organism: Bacillus cereus (strain ZK / E33L)

Sub-pathway: (R)-pantoate from 3-methyl-2-oxobutanoate
Step 1 of 2: 3-methyl-2-oxobutanoate hydroxymethyltransferase, gene panB (BCE33L1422), UniProt Q63DJ3, EC 2.1.2.11
  (6R)-5,10-methylene-5,6,7,8-tetrahydrofolate + 3-methyl-2-oxobutanoate + H2O = 2-dehydropantoate + (6S)-5,6,7,8-tetrahydrofolate [RHEA:11824]
  Cofactors: Mg(2+)
  Location: Cytoplasm
  Evidence for the pathway: by sequence model

Sub-pathway: beta-alanine from L-aspartate
Step 1 of 1: Aspartate 1-decarboxylase, gene panD (BCE33L1424), UniProt Q63DJ1, EC 4.1.1.11
  L-aspartate + H(+) = beta-alanine + CO2 [RHEA:19497]
  Cofactors: pyruvate
  Location: Cytoplasm
  Evidence for the pathway: by sequence model

Sub-pathway: (R)-pantothenate from (R)-pantoate and beta-alanine
Step 1 of 1: Pantothenate synthetase, gene panC (BCE33L1423), UniProt Q63DJ2, EC 6.3.2.1
  (R)-pantoate + beta-alanine + ATP = (R)-pantothenate + AMP + diphosphate + H(+) [RHEA:10912]
  Location: Cytoplasm
  Function: Catalyzes the condensation of pantoate with beta-alanine in an ATP-dependent reaction via a pantoyl-adenylate intermediate.
  Evidence for the pathway: by sequence model

Pathway: (R)-pantothenate biosynthesis (cofactor biosynthesis) in Bacillus cereus (strain ZK / E33L).
